Reaction class: C1a-C2a:*-*:C2c-C2c; C2y-C1y:*-*:C1x+C2c+C5x-C1x+C2c+C5x
KEGG reaction class RC00996 (atom-type changes at the reaction centre, the different atoms and the matched atoms)

Substrate-product pairs
Piperitenone / Isopiperitenone
Pulegone / (+)-cis-Isopulegone

Reactions
Isopiperitenone <=> Piperitenone (R03782)
(+)-cis-Isopulegone <=> Pulegone (R06418)

Pathways
Monoterpenoid biosynthesis (rn00902)
Biosynthesis of secondary metabolites (rn01110)
